Organism: Escherichia coli O7:K1 (strain IAI39 / ExPEC)

Sub-pathway: L-glutamate and succinate from L-arginine
Step 1 of 5: Arginine N-succinyltransferase, gene astA (ECIAI39_1307), UniProt B7NT30, EC 2.3.1.109
  succinyl-CoA + L-arginine = N(2)-succinyl-L-arginine + CoA + H(+) [RHEA:15185]
  Evidence for the pathway: by sequence model
Step 2 of 5: N-succinylarginine dihydrolase, gene astB (ECIAI39_1309), UniProt B7NT32, EC 3.5.3.23
  N(2)-succinyl-L-arginine + 2 H2O + 2 H(+) = N(2)-succinyl-L-ornithine + 2 NH4(+) + CO2 [RHEA:19533]
  Evidence for the pathway: by sequence model
Step 3 of 5: Succinylornithine transaminase, gene astC (ECIAI39_1306), UniProt B7NT29, EC 2.6.1.81
  N(2)-succinyl-L-ornithine + 2-oxoglutarate = N-succinyl-L-glutamate 5-semialdehyde + L-glutamate [RHEA:16953]
  Cofactors: pyridoxal 5'-phosphate
  Function: Catalyzes the transamination of N(2)-succinylornithine and alpha-ketoglutarate into N(2)-succinylglutamate semialdehyde and glutamate. Can also act as an acetylornithine aminotransferase.
  Evidence for the pathway: by sequence model
Step 4 of 5: N-succinylglutamate 5-semialdehyde dehydrogenase, gene astD (ECIAI39_1308), UniProt B7NT31, EC 1.2.1.71
  N-succinyl-L-glutamate 5-semialdehyde + NAD(+) + H2O = N-succinyl-L-glutamate + NADH + 2 H(+) [RHEA:10812]
  Evidence for the pathway: by sequence model
Step 5 of 5: Succinylglutamate desuccinylase, gene astE (ECIAI39_1310), UniProt B7NT33, EC 3.5.1.96
  N-succinyl-L-glutamate + H2O = L-glutamate + succinate [RHEA:15169]
  Cofactors: Zn(2+)
  Function: Transforms N(2)-succinylglutamate into succinate and glutamate.
  Evidence for the pathway: by sequence model

Pathway: L-arginine degradation via AST pathway (amino-acid degradation) in Escherichia coli O7:K1 (strain IAI39 / ExPEC).
